Phenelzine Drug Metabolism Action Pathway (PW144889)

Organism: Homo sapiens
Category: Drug Action

Compounds and other labels in the diagram
Phenelzine